(3R)-hydroxyacyl-CoA dehydrogenase (EC 1.1.1.-): catalytic mechanism

Mammalian peroxisomal multifunctional enzyme type 2 (MFE-2) is important in the beta-oxidation of very-long-chain and alpha-methyl-branched fatty acids as well as the synthesis of bile acids. It has three units: a dehydrogenase unit, an sterol carrier protein (SCP) -like unit and a central hydratase unit. This entry represents the dehydrogenase unit oxidises the C3 hydroxyl group of (3R)-hydroxyacyl-CoA molecules to obtain the corresponding (3R)-ketoacyl-CoA. It belongs to the short chain alcohol dehydrogenase/reductase (SDR) superfamily.
Reference protein: Peroxisomal multifunctional enzyme type 2, Hsd17b4 (P97852) of Rattus norvegicus (Rat)
Reaction: (R)-3-hydroxyacyl-CoA(4-) (CHEBI:57319) + NAD(1-) (CHEBI:57540) => 3-oxoacyl-CoA(4-) (CHEBI:90726) + hydron (CHEBI:15378) + NADH(2-) (CHEBI:57945)

Mechanism proposal 1 (rating 3 of 3): Lys 168 is protonated and decreases the pKa of Tyr 164 so that Tyr is deprotonated. Tyr 164 can then deprotonate the hydroxy group of 3-hydroxyacyl-CoA. The reaction is concerted (E1-like elimination of H2) so that the deprotonation occurs at the same time as the C3 hydride is delivered to NAD+. Ser 151 may stabilise the transition state (it hydrogen bonds to the substrate hydroxyl group) but its role is thought to be mainly to ensure correct orientation of the substrate. The oxidised product is 3-ketoacyl CoA.
Step 1. 
References: (PMID:12517343)

Catalytic residues:
- Tyr164 (Tyr164 in PDB 1gz6 chain A, CATH 3.40.50.720): proton shuttle (general acid/base)
- Lys168 (Lys168 in PDB 1gz6 chain A, CATH 3.40.50.720): activator, electrostatic stabiliser
